Causal activity model. Organism: Saccharomyces cerevisiae S288C.

1. structural constituent of ribosome, enabled by MRPL35 [PMID 12392552, PMID 9151978]
   occurs in: mitochondrial large ribosomal subunit [PMID 12392552, PMID 9151978]
   part of: mitochondrial respiratory chain complex IV assembly [PMID 28931599]

2. structural constituent of ribosome, enabled by MRP7 [PMID 12392552]
   occurs in: mitochondrial large ribosomal subunit [PMID 12392552]
   part of: mitochondrial respiratory chain complex IV assembly [PMID 28931599]

Gene products: MRP7, MRPL35

Model: MrpL35, MRP7 play key role in cytochrome c oxidase assembly